tetrahydrocurcumin (cpd23829) in ModelSEED biochemistry

formula C21H24O6, charge 0, mass 372.0; SMILES COc1cc(CCC(=O)/C=C(\O)CCc2ccc(O)c(OC)c2)ccc1O; InChIKey PNTMRHGYQCMNCZ-SSZFMOIBSA-N

Synonyms: 1,7-bis(4-hydroxy-3-methoxyphenyl)-3,5-heptanedione; 1,7-bis(4-hydroxy-3-methoxyphenyl)heptane-3,5-dione

MetaCyc CPD-13315; ChEBI 67263

Formed in:
- NADPH + H+ + dihydrocurcumin => NADP + tetrahydrocurcumin (rxn26441)
- 2 NADPH + 2 H+ + Curcumin => 2 NADP + tetrahydrocurcumin (rxn50320)